MNXR183742: reaction in the MetaNetX namespace

Reaction: Aequorins (MNXM1100983) + 3 Ca(2+) (MNXM128) = Aequorin-dioxetanone (MNXM1101000)
Mass and charge balanced.
Compounds:
- Aequorins (MNXM1100983; seedM:cpd36156), C20H14N3O3*4, charge 0, SMILES [*]~N1=C(C[*])C2=NC(CC3=CC=C([*])C=C3)(OO)C(=O)N2C=C1C1=CC=C([*])C=C1
- Ca(2+) (MNXM128; chebi:29108), Ca, charge 2, SMILES [Ca+2]
- Aequorin-dioxetanone (MNXM1101000; seedM:cpd36286), C20H14Ca3N3O3*4, charge 6, SMILES [*]CC1=C(NC2(CC3=CC=C([*])C=C3)OOC2=O)N=CC(C2=CC=C([*])C=C2)=N1~[*](~[Ca+2])(~[Ca+2])~[Ca+2]

The same reaction in each source database:
- ModelSEED rxn40920: 3 Ca2+ + Aequorins = Aequorin-dioxetanone
